# RAN-XPO6 complex

Organism: Homo sapiens
Source: CORUM
Cell line: HeLa cells
Purification: affinity chromatography technology
Reference: PMID 14592989

The RAN-XPO6 complex mediates nuclear export of profilin-actin complexes and other factors which are functionally related and represent either constituents or regulators of the actin cytoskeleton.

Subunits (2):
- XPO6 (exportin 6): Exportin-6
- RAN (RAN, member RAS oncogene family): GTP-binding nuclear protein Ran

Synonyms: RanGTP-Exp6 complex
Functions: nucleus; cytoplasm; protein export from nucleus
